Terpendole E (cpd31177) in ModelSEED biochemistry

formula C28H39NO3, charge 0, mass 437.293; SMILES CC(C)(O)[C@@H]1C[C@@H](O)[C@]2(C)[C@H](CC[C@@]3(C)[C@H]2CC[C@H]2Cc4c([nH]c5ccccc45)[C@@]23C)O1; InChIKey SVYIMXYKHRBHSG-KYYKPQATSA-N

KEGG C20536; MetaCyc CPD-16956

Formed in:
- NADPH + O2 + H+ + Paspaline => H2O + NADP + Terpendole E (rxn40192)
- O2 + Reduced flavin + Paspaline <=> H2O + H+ + Flavin + Terpendole E (rxn41533)
Consumed in:
- 4 NADPH + 4 O2 + 3 H+ + Terpendole E => 5 H2O + 4 NADP + Formate + 13-Desoxyterpendole I (rxn40193)
- Terpendole E => Terpendole G (rxn40212)
- O2 + Reduced flavin + Terpendole E <=> H2O + H+ + Flavin + terpendole F (rxn46401)
- 3 O2 + 3 Reduced flavin + Terpendole E <=> 4 H2O + Formate + 4 H+ + 3 Flavin + terpendole B (rxn46804)